BioModels MODEL2463576061: Oda2005_EGFR (part 1 of 3)

Publication: PMID 16729045

Compartments: default; early_br_endsome; recycling_br_endsome; late_br_endsome; lysosome; ER;  

Species
- EGFR: symbol s1; protein; in default
- ErbB1_br_ligand [default]: symbol s2; protein
- Complex(ErbB1_br_ligand/EGFR): symbol s4; protein; in default
- Complex(ErbB1_br_ligand/active_br_EGFR) [default]: symbol s6; protein
- Complex(ErbB1_br_ligand/active_br_EGFR) (phosphorylated, phosphorylated, phosphorylated, phosphorylated, phosphorylated, phosphorylated) [default]: symbol s7; protein. PMID: 9667855 PMID: 9779993
- ATP: symbol s8; simple molecule; in default
- ADP: symbol s9; simple molecule; in default
- Shc [default]: symbol s10; protein
- Shc_br_@EGFR._br_Y1148/1173P (phosphorylated): symbol s11; protein; in default
- KDI1: symbol s12; simple molecule; in default
- Grb2 [default]: symbol s13; protein
- Grb2_br_@EGFR._br_Y1068/1086P: symbol s14; protein; in default
- SOS1: symbol s15; protein; in default
- Complex(Grb2/SOS1): symbol s16; protein; in default
- Complex(Grb2_br_@EGFR._br_Y1068/1086P/active_br_SOS1): symbol s18; protein; in default
- Abi1/E3b1: symbol s19; protein; in default
- SHP1: symbol s24; protein; in default
- SHP1_br_@EGFR._br_Y1173P: symbol s25; protein; in default
- SHP2: symbol s26; protein; in default
- SHP2_br_@EGFR.: symbol s27; protein; in default
- Eps8: symbol s20; protein; in default
- Complex(Abi1/E3b1/Eps8/active_br_SOS1): symbol s23; protein; in default
- Eps8_br_@EGFR. (phosphorylated): symbol s28; protein; in default
- RasGAP: symbol s31; protein; in default
- Gab1: symbol s33; protein; in default
- Complex(Grb2_br_@EGFR._br_Y1068/1086P/Gab1) (phosphorylated, phosphorylated, phosphorylated): symbol s37; protein; in default
- PI3K(p85) [default]: symbol s38; protein
- PI3K(p110): symbol s39; protein; in default
- Complex(PI3K(p110)/PI3K(p85)): symbol s40; protein; in default
- Complex(PI3K(p85)_br_@Gab1._br_Y446/472/589P/active_br_PI3K(p110)): symbol s43; protein; in default
- Complex(Shc_br_@EGFR._br_Y1148/1173P/Grb2/active_br_SOS1) (phosphorylated): symbol s46; protein; in default
- PLC_gamma: symbol s47; protein; in default
- PLC_gamma__br_@EGFR._br_Y992/1173P (phosphorylated, phosphorylated, phosphorylated, phosphorylated): symbol s48; protein; in default
- Pyk2: symbol s49; protein; in default
- Complex(Grb2_br_@EGFR._br_Y1068/1086P/active_br_Pyk2) (phosphorylated): symbol s51; protein; in default
- Complex(Grb2_br_@EGFR._br_Y1068/1086P/Pyk2): symbol s52; protein; in default
- active_br_Pyk2 (phosphorylated): symbol s54; protein; in default
- c-Src: symbol s56; protein; in default
- active c-Src_br_@Pyk2.Y402P: symbol s57; protein; in default
- Complex(ErbB1_br_ligand/active_br_EGFR) (phosphorylated, phosphorylated, phosphorylated, phosphorylated, phosphorylated, phosphorylated, phosphorylated, phosphorylated, phosphorylated, phosphorylated) [default]: symbol s64; protein
- PAK1: symbol s65; protein; in default
- Complex(Grb2_br_@EGFR._br_Y1068/1086P/PAK1): symbol s66; protein; in default
- GDP: symbol s69; simple molecule; in default
- Complex(GTP/Ras): symbol s70; simple molecule; in default
- GTP: symbol s68; simple molecule; in default
- Complex(GDP/Ras): symbol s71; simple molecule; in default
- Pi: symbol s73; ion; in default
- Complex(GTP/Rab5a): symbol s75; simple molecule; in default
- Complex(GDP/Rab5a): symbol s76; simple molecule; in default
- Rin1: symbol s77; protein; in default
- active_br_Rin1@GTP-Ras: symbol s78; protein; in default
- RN-tre: symbol s79; protein; in default
- Complex(Eps8_br_@EGFR./active_br_RN-tre) (phosphorylated): symbol s81; protein; in default
- Complex(Cdc42/Rac/GTP): symbol s87; protein; in default
- Complex(GDP/Rac/Cdc42): symbol s89; simple molecule; in default
- ErbB1_br_ligand [early_br_endsome]: symbol s92; protein
- a152_degraded: symbol s94; degraded; in early_br_endsome
- active_br_PKC: symbol s97; protein; in default
- Complex(ErbB1_br_ligand/early end._br_EGFR) (phosphorylated, phosphorylated, phosphorylated, phosphorylated, phosphorylated, phosphorylated): symbol s93; protein; in early_br_endsome
- early end._br_EGFR (phosphorylated, phosphorylated, phosphorylated, phosphorylated, phosphorylated, phosphorylated) [early_br_endsome]: symbol s90; protein
- early end._br_EGFR (phosphorylated, phosphorylated, phosphorylated, phosphorylated, phosphorylated, phosphorylated, phosphorylated) [early_br_endsome]: symbol s96; protein
- recyc.end._br_EGFR (phosphorylated, phosphorylated, phosphorylated, phosphorylated, phosphorylated, phosphorylated, phosphorylated): symbol s98; protein; in recycling_br_endsome
- Complex(Grb2_br_@early end.EGFR_br_Y1068/1086P/active_br_SOS1): symbol s101; protein; in early_br_endsome
- Grb2_br_@early end.EGFR_br_Y1068/1086P: symbol s99; protein; in early_br_endsome
- Complex(Grb2_br_@early end.EGFR_br_Y1068/1086P/c-Cbl_br_@EGFR.Y1045P) [early_br_endsome]: symbol s105; protein
- c-Cbl: symbol s103; protein; in default
- Complex(Grb2_br_@early end.EGFR_br_Y1068/1086P/c-Cbl_br_@EGFR.Y1045P) (phosphorylated) [early_br_endsome]: symbol s106; protein
- active_br_c-Src [default]: symbol s107; protein
- a178_degraded: symbol s110; degraded; in default
- Ubc-H7: symbol s113; protein; in default
- late end._br_EGFR (ubiquitinated, phosphorylated, phosphorylated, phosphorylated, phosphorylated, phosphorylated, phosphorylated): symbol s114; protein; in late_br_endsome
- lyso._br_EGFR (ubiquitinated, phosphorylated, phosphorylated, phosphorylated, phosphorylated, phosphorylated, phosphorylated): symbol s115; protein; in lysosome
- a184_degraded: symbol s116; degraded; in lysosome
- SPRY2: symbol s117; protein; in default
- pl.m.SPRY2: symbol s118; protein; in default
- Complex(c-Cbl/pl.m.SPRY2): symbol s119; protein; in default
- Complex(Grb2_br_@EGFR._br_Y1068/1086P/PAK1_br_@GTP-Rac_br_or Cdc42) [default]: symbol s124; protein
- Complex(Grb2_br_@EGFR._br_Y1068/1086P/PAK1_br_@GTP-Rac_br_or Cdc42) (phosphorylated) [default]: symbol s125; protein
- actin_br_reorganization: symbol s128; phenotype; in default
- Bad [default]: symbol s129; protein
- Bad (phosphorylated, phosphorylated) [default]: symbol s130; protein
- apoptosis: symbol s131; phenotype; in default
- MLK3: symbol s132; protein; in default
- MEKK1: symbol s134; protein; in default
- MLK3_br_@Rac1 or Cdc42: symbol s133; protein; in default
- MEKK1_br_@GTP-Rac1_br_or -Cdc42 [default]: symbol s135; protein
- MEKK1_br_@GTP-Rac1_br_or -Cdc42 (ubiquitinated) [default]: symbol s136; protein
- a215_degraded: symbol s137; degraded; in default
- MEKK4: symbol s138; protein; in default
- MEKK4_br_@GTP-Rac1_br_-Cdc42: symbol s139; protein; in default
- MKK3: symbol s140; protein; in default
- active_br_MKK3 (phosphorylated): symbol s141; protein; in default
- MKK6: symbol s142; protein; in default
- active_br_MKK6 (phosphorylated): symbol s143; protein; in default
- p38MAPK: symbol s144; protein; in default
- active_br_p38MAPK (phosphorylated): symbol s145; protein; in default
- MKK4: symbol s146; protein; in default
- active_br_MKK4 (phosphorylated, phosphorylated): symbol s147; protein; in default
- MKK7: symbol s148; protein; in default
- active_br_MKK7 (phosphorylated, phosphorylated): symbol s149; protein; in default
- JNK [default]: symbol s150; protein
- JNK (phosphorylated) [default]: symbol s152; protein
- active_br_JNK (phosphorylated, phosphorylated): symbol s151; protein; in default
- MKK2: symbol s160; protein; in default
- active_br_MKK1 (phosphorylated, phosphorylated): symbol s159; protein; in default
- active_br_MKK2 (phosphorylated, phosphorylated): symbol s161; protein; in default
- Complex(Grb2_br_@early end.EGFR_br_Y1068/1086P/SOS1) (phosphorylated, phosphorylated): symbol s179; protein; in default
- Complex(Grb2_br_@EGFR._br_Y1068/1086P/SOS1) (phosphorylated, phosphorylated): symbol s182; protein; in default
- Complex(Shc_br_@EGFR._br_Y1148/1173P/Grb2/SOS1) (phosphorylated, phosphorylated, phosphorylated): symbol s186; protein; in default
- CREB [default]: symbol s187; protein
- CREB (phosphorylated) [default]: symbol s188; protein
- c-jun: symbol s189; gene; in default
- m.c-jun: symbol s190; rna; in default
- c-Jun [default]: symbol s191; protein
- c-Jun (phosphorylated, phosphorylated) [default]: symbol s192; protein
- nuc.c-Jun (phosphorylated, phosphorylated) [default]: symbol s193; protein
- nuc.c-Jun (phosphorylated, phosphorylated) [default]: symbol s194; protein
- p53 [default]: symbol s195; gene
- m.p53: symbol s196; rna; in default
- Elk-1 [default]: symbol s197; protein
- Elk-1 (phosphorylated, phosphorylated) [default]: symbol s198; protein
- PP2B: symbol s199; protein; in default
- c-fos: symbol s200; gene; in default
- m.c-fos: symbol s201; rna; in default
- c-Fos [default]: symbol s202; protein
- a274_degraded: symbol s203; degraded; in default
- a285_degraded: symbol s204; degraded; in default
- c-Fos (phosphorylated, phosphorylated, phosphorylated, phosphorylated, phosphorylated, phosphorylated) [default]: symbol s205; protein
- PP2A [default]: symbol s206; protein
- nuc.c-Fos (phosphorylated, phosphorylated, phosphorylated, phosphorylated, phosphorylated, phosphorylated): symbol s207; protein; in default
- AP-1_br_c-Fos+c-Jun: symbol s208; protein; in default
- target genes_br_transcription: symbol s211; phenotype; in default
- MKP: symbol s214; protein; in default
- c-Myc [default]: symbol s215; protein
- c-Myc (phosphorylated, phosphorylated) [default]: symbol s216; protein
- p21 [default]: symbol s219; gene
- p15 [default]: symbol s220; gene
- m.p15: symbol s222; rna; in default
- m.p21: symbol s221; rna; in default
- PI3,4P_sub_2: symbol s223; simple molecule; in default
- PI3,4,5-P_sub_3: symbol s224; simple molecule; in default
- PI4,5-P_sub_2: symbol s225; simple molecule; in default
- PI4-P: symbol s226; simple molecule; in default
- Complex(PI3K(p85)_br_@GTP-Ras/active_br_PI3K(p110)): symbol s229; protein; in default
- PTEN: symbol s230; protein; in default
- active_br_PDK2: symbol s234; protein; in default
- PKC: symbol s238; protein; in default
- DAG: symbol s239; simple molecule; in default
- IP3: symbol s240; simple molecule; in default
- PI5K: symbol s241; protein; in default
- active_br_PI5K: symbol s242; protein; in default
- IP_sub_3_endsub_R [ER]: symbol s243; protein
- IP_sub_3_endsub_R (phosphorylated) [ER]: symbol s244; protein
- active_br_PKA: symbol s245; protein; in default
- PP1 [ER]: symbol s246; protein
- cyt._br_Ca_super_2+: symbol s248; ion; in default
- ER._br_Ca_super_2+: symbol s249; ion; in ER
- SERCA [ER]: symbol s253; protein
- SERCA (phosphorylated) [ER]: symbol s254; protein
- cADPR: symbol s260; simple molecule; in default
- Complex(cADPR/FKBP): symbol s261; simple molecule; in ER
- ADPR: symbol s262; simple molecule; in default
- NAD_super_+: symbol s263; simple molecule; in default
- CD38: symbol s264; protein; in default
- CaM: symbol s266; protein; in default
- Complex(CaM/cyt._br_Ca_super_2+): symbol s270; protein; in default
- phosphatidyl_br_choline: symbol s277; simple molecule; in default
- choline: symbol s278; simple molecule; in default
- PLD [default]: symbol s279; protein
- active_br_PLD: symbol s280; protein; in default
- PLD (phosphorylated) [default]: symbol s281; protein
- Complex(GTP/RhoA) [default]: symbol s283; simple molecule
- Complex(GDP/RhoA): symbol s284; simple molecule; in default
- LARG: symbol s285; protein; in default
- active_br_LARG: symbol s286; protein; in default
- Complex(GTP/RhoA) (phosphorylated) [default]: symbol s287; simple molecule
- cAMP: symbol s290; simple molecule; in default
- Complex(cAMP/R): symbol s291; simple molecule; in default
- Complex(R/PKA): symbol s292; protein; in default
- adenylyl_br_cyclase: symbol s293; protein; in default
- active_br_adenylyl_br_cyclase: symbol s294; protein; in default
- adenylyl_br_cyclase II: symbol s295; protein; in default
- active_br_adenylyl_br_cyclase II: symbol s296; protein; in default
- PLC_beta [default]: symbol s297; protein
- active_br_PLC_beta: symbol s298; protein; in default
- truncated_br_PLC_beta [default]: symbol s299; protein
- active_br_truncated_br_PLC_beta: symbol s300; protein; in default
- ?: symbol s301; unknown; in default
- calpain: symbol s302; protein; in default
- Complex(active_br_calpain/cyt._br_Ca_super_2+): symbol s304; protein; in default
- PLC_beta (phosphorylated) [default]: symbol s305; protein
- truncated_br_PLC_beta (phosphorylated) [default]: symbol s306; protein
- LPA: symbol s307; simple molecule; in default
- LPA_sub_1: symbol s308; protein; in default
- LPA_sub_2: symbol s309; protein; in default
- Complex(LPA/active_br_LPA_sub_1): symbol s313; simple molecule; in default
- Complex(LPA/active_br_LPA_sub_2): symbol s314; simple molecule; in default
- Complex(G_beta/G_gamma): symbol s321; protein; in default
- Complex(GDP/G_alpha_ _sub_i/G_beta/G_gamma): symbol s324; simple molecule; in default
- Complex(GDP/G_alpha_ _sub_i): symbol s325; simple molecule; in default
- Complex(GTP/G_alpha_ _sub_i): symbol s326; simple molecule; in default
- Complex(GDP/G_alpha_ _sub_q/G_beta/G_gamma): symbol s334; simple molecule; in default
- Complex(GTP/G_alpha_ _sub_q): symbol s335; simple molecule; in default
- Complex(GDP/G_alpha_ _sub_q): symbol s336; simple molecule; in default
- Complex(GDP/G_alpha_ _sub_s/G_beta/G_gamma): symbol s339; simple molecule; in default
- Complex(GDP/G_alpha_ _sub_s): symbol s340; simple molecule; in default
- Complex(GTP/G_alpha_ _sub_s): symbol s341; simple molecule; in default
- Complex(GTP/G_alpha_ _sub_12/13): symbol s330; simple molecule; in default
- Complex(GDP/G_alpha_ _sub_12/13): symbol s331; simple molecule; in default
- Complex(GDP/G_alpha_ _sub_12/13/G_beta/G_gamma): symbol s329; simple molecule; in default
- 14-3-3: symbol s344; protein; in default
- RGS7: symbol s342; protein; in default
- Complex(14-3-3/RGS7) (phosphorylated): symbol s346; protein; in default
- RGS4: symbol s347; protein; in default
- Complex(CaM/cyt._br_Ca_super_2+/active_br_RGS4): symbol s350; protein; in default
- active_br_c-Src (ubiquitinated) [default]: symbol s108; protein
- p15 [default]: symbol s358; protein
- EP3: symbol s372; protein; in default
- EP2/4: symbol s373; protein; in default
- PGE_sub_2: symbol s377; simple molecule; in default
- Complex(PGE_sub_2/active_br_EP3): symbol s378; simple molecule; in default
- Complex(PGE_sub_2/active_br_EP2/4): symbol s379; simple molecule; in default
- S1P_sub_1: symbol s380; protein; in default
- S1_sub_2/3: symbol s381; protein; in default
- S1P: symbol s384; simple molecule; in default
- Complex(S1P/active_br_S1P_sub_1): symbol s385; simple molecule; in default
- Complex(S1P/active_br_S1P_sub_2/3): symbol s386; simple molecule; in default
- Complex(active_br_c-Src/active_br_Pyk2) (phosphorylated): symbol s388; protein; in default
- ADAMs: symbol s389; protein; in default
- active_br_ADAMs (phosphorylated): symbol s390; protein; in default
- pro HB-EGF: symbol s391; protein; in default
- HB-EGF: symbol s392; protein; in default
- active_br_ErbB2 (phosphorylated, phosphorylated, phosphorylated, phosphorylated, phosphorylated): symbol s393; protein; in  
- Chk: symbol s396; protein; in  
- Chk_br_@ErbB2_br_Y1248P: symbol s397; protein; in  
- Grb2_br_@ErbB2_br_Y1139P: symbol s394; protein; in  
- PI3K(p85)@ErbB3_br_Y1035/1178/1203/05_br_1241/1257/1270P: symbol s399; protein; in  
- Grb7: symbol s400; protein; in  
- Grb7@ErbB3_br_Y1180/1243P: symbol s401; protein; in  
- Shc_br_@ErbB3_br_Y1309P (phosphorylated): symbol s402; protein; in  
- PI3K(p85)_br_@ErbB4_br_Y1056P: symbol s404; protein; in  
- Shc_br_@ErbB4_br_Y1188/1242P (phosphorylated): symbol s405; protein; in  
- mitogenesis: symbol s411; phenotype; in default
- tumorigenesis: symbol s412; phenotype; in default
- PP2: symbol s413; protein; in default
- cyclin D: symbol s414; gene; in default
- cyclin E: symbol s415; gene; in default
- m.cyclin D: symbol s416; rna; in default
- m.cyclin E: symbol s417; rna; in default
- Cyclin D: symbol s418; protein; in default
- cell cycle_br_progression: symbol s357; phenotype; in default
- CAK: symbol s425; protein; in default
- E2F: symbol s429; protein; in default
- a646_degraded: symbol s435; degraded; in default
- Grb2 [ ]: symbol s438; protein
- Shc [ ]: symbol s439; protein
- PI3K(p85) [ ]: symbol s440; protein
- PP2A [ER]: symbol s441; protein
- MKK1: symbol s158; protein; in default
- RasGAP_br_@EGFR.: symbol s32; protein; in default
- Vav2_br_@EGFR.: symbol s30; protein; in default
- Vav2: symbol s29; protein; in default
- SHIP2: symbol s443; protein; in default
- p53 [default]: symbol s209; protein
- p53 (phosphorylated) [default]: symbol s210; protein
- Gab1_br_@EGFR. (phosphorylated, phosphorylated, phosphorylated): symbol s34; protein; in default
- Shc_br_@ErbB2_br_Y1196/1221/22P (phosphorylated): symbol s395; protein; in  
- phosphatidic_br_acid: symbol s276; simple molecule; in default
- RYR (phosphorylated): symbol s256; protein; in ER
- Complex(RYR/FKBP): symbol s258; protein; in ER
- PP1 [default]: symbol s449; protein
- Rb (phosphorylated): symbol s426; protein; in default
- Complex(Rb/E2F): symbol s430; protein; in default
- a687_degraded: symbol s456; degraded; in default
- p21 [default]: symbol s359; protein
- Cdk4/6: symbol s420; protein; in default
- Complex(Cdk4/6/Cyclin D): symbol s422; protein; in default
- Complex(Cyclin D/Cdk4/6) (phosphorylated): symbol s428; protein; in default
- Complex(p21/Cyclin D/Cdk4/6): symbol s458; protein; in default
- LIMK1: symbol s126; protein; in default
- SCF_super_Fbw7: symbol s459; protein; in default
- Cyclin E [default]: symbol s419; protein
- Cyclin E (phosphorylated) [default]: symbol s434; protein
- p27 [default]: symbol s454; protein
- p27 (phosphorylated) [default]: symbol s455; protein
- CaMK: symbol s271; protein; in default
- Complex(CaM/cyt._br_Ca_super_2+/CaMK) (phosphorylated) [default]: symbol s351; protein
- Complex(CaM/cyt._br_Ca_super_2+/CaMK) [default]: symbol s448; protein
- active_br_LIMK1 (phosphorylated): symbol s127; protein; in default
- PKB/Akt_br_@PI3,4,5-P_sub_3 [default]: symbol s232; protein
- PKB/Akt_br_@PI3,4,5-P_sub_3 (phosphorylated) [default]: symbol s233; protein
- active_br_PKB/Akt (phosphorylated, phosphorylated): symbol s236; protein; in default
- PKB/Akt: symbol s231; protein; in default
- active_br_c-Src_br_@Shc.Y317 (phosphorylated, don't care): symbol s63; protein; in default
- STAT3 [default]: symbol s59; protein
- STAT1 [default]: symbol s58; protein
- active_br_STAT1 (phosphorylated): symbol s462; protein; in default
- active_br_STAT3 (phosphorylated): symbol s463; protein; in default
- nuc.STAT1 [default]: symbol s450; protein
- STAT3 (phosphorylated) [default]: symbol s465; protein
- STAT1 (phosphorylated) [default]: symbol s466; protein
- nuc.STAT3 (phosphorylated): symbol s464; protein; in default
- nuc.STAT1 (phosphorylated) [default]: symbol s467; protein
- Cdk2: symbol s421; protein; in default
- Complex(Cyclin E/Cdk2) [default]: symbol s451; protein
- Complex(Cyclin E/Cdk2) (phosphorylated) [default]: symbol s453; protein
- pl.m.Raf-1 [default]: symbol s154; protein
- Raf-1: symbol s153; protein; in default
- pl.m.Raf-1 (phosphorylated, phosphorylated, phosphorylated, phosphorylated) [default]: symbol s156; protein
- pl.m.Raf-1 (phosphorylated, phosphorylated) [default]: symbol s155; protein
- pl.m.Raf-1 (phosphorylated, phosphorylated, phosphorylated, phosphorylated, phosphorylated) [default]: symbol s442; protein
- unidentified_br_S/T kinase(s): symbol s468; protein; in default
- ERK1: symbol s162; protein; in default
- active_br_ERK1 (phosphorylated, phosphorylated) [default]: symbol s163; protein
- active_br_ERK1 (phosphorylated, phosphorylated) [default]: symbol s166; protein
- nuc.ERK1 (phosphorylated, phosphorylated) [default]: symbol s168; protein
- nuc.ERK1 [default]: symbol s213; protein
- RSK: symbol s170; protein; in default
- RSK2 (phosphorylated, phosphorylated, phosphorylated) [default]: symbol s171; protein
- RSK2 (phosphorylated, phosphorylated, phosphorylated, phosphorylated) [default]: symbol s172; protein
- RSK2 (phosphorylated, phosphorylated) [default]: symbol s470; protein
- active_br_PDK1 (phosphorylated): symbol s469; protein; in default
- PDK1: symbol s237; protein; in default
- active_br_RSK2 (phosphorylated, phosphorylated, phosphorylated, phosphorylated, phosphorylated): symbol s174; protein; in default
- nuc.RSK2 (phosphorylated, phosphorylated, phosphorylated, phosphorylated, phosphorylated): symbol s176; protein; in default
- _beta_2-chimaerin: symbol s471; protein; in default
- pl.m._beta_ 2-chimaerin: symbol s472; protein; in default
- EGF / TGF_alpha_ / HB-EGF_br_amphiregulin / biregulin_br_betacellulin / epiregulin: symbol s406; phenotype; in default. PMID: 10214951 PMID: 11252954
- Complex(NRG-1 biregulin_br_NRG-2 / heregulin/active_br_ErbB3) (phosphorylated, phosphorylated, phosphorylated, phosphorylated, phosphorylated, phosphorylated, phosphorylated, phosphorylated, phosphorylated): symbol s475; protein; in  . ligand: PMID: 10880430 PMID: 11252954 PMID: 10214951
- Complex(active_br_ErbB4/HB-EGF / NRG-1 / 2 / 3 / 4_br_betacellulin / epiregulin) (phosphorylated, phosphorylated, phosphorylated): symbol s437; protein; in  . ligand: PMID: 10214951 PMID: 11252954 PMID: 10880430 sutophosphorylation: PMID: 10880430

Reactions
1. re1 (heterodimer association): ErbB1_br_ligand [default] + EGFR => Complex(ErbB1_br_ligand/EGFR)
   PMID: 11252954 PMID: 7834741 PMID: 9708728
2. re2 (heterodimer association): Complex(ErbB1_br_ligand/EGFR) + Complex(ErbB1_br_ligand/EGFR) => Complex(ErbB1_br_ligand/active_br_EGFR) [default]
   PMID: 11252954 PMID: 7834741 PMID: 9708728
3. re3: Complex(ErbB1_br_ligand/active_br_EGFR) [default] + ATP => Complex(ErbB1_br_ligand/active_br_EGFR) (phosphorylated, phosphorylated, phosphorylated, phosphorylated, phosphorylated, phosphorylated) [default] + ADP
   catalyst: Complex(ErbB1_br_ligand/active_br_EGFR) [default]
   inhibitor: KDI1
   autophosphorylation: PMID: 10880430 PMID: 11252954 PMID: 7834741 PMID: 9708728 PMID: 6090945 PMID: 2543678 PMID: 1688559 conformational change: PMID: 10069801 KDI1: PMID: 12842895
4. re4: Complex(ErbB1_br_ligand/active_br_EGFR) (phosphorylated, phosphorylated, phosphorylated, phosphorylated, phosphorylated, phosphorylated) [default] => Complex(ErbB1_br_ligand/active_br_EGFR) [default]
   catalysts: SHP1_br_@EGFR._br_Y1173P, SHP2_br_@EGFR.
5. re5: Shc [default] => Shc_br_@EGFR._br_Y1148/1173P (phosphorylated)
   catalyst: Complex(ErbB1_br_ligand/active_br_EGFR) (phosphorylated, phosphorylated, phosphorylated, phosphorylated, phosphorylated, phosphorylated) [default]
   inhibitor: KDI1
   active EGFR: PMID: 12006650 PMID: 8034616 PMID: 9544989 PMID: 7518560 PMID: 7527043 KDI1: PMID: 12842895